SLC39A7: innate immunity interactions
Curated in InnateDB. Organism: Homo sapiens.

SUZ12 interacts with SLC39A7 (physical association). anti bait coimmunoprecipitation, epithelial cell, prostate gland, PMID 24457600; affinity chromatography technology, PMID 24457600